4-Hydroxymyxol (cpd14661) in ModelSEED biochemistry

formula C40H56O4, charge 0, mass 600.0; SMILES CC1=C(/C=C/C(C)=C/C=C/C(C)=C/C=C/C=C(C)/C=C/C=C(C)/C=C/C=C(C)/C=C/[C@H](O)C(C)(C)O)C(C)(C)C[C@H](O)C1O; InChIKey BOVRCQYBOHNUIF-GPAYNWNWSA-N

KEGG C15932

Formed in:
- Myxol => 4-Hydroxymyxol (rxn07381)
Consumed in:
- 4-Hydroxymyxol => 2 H+ + 4-Ketomyxol (rxn07382)